N-acetylneuraminate degradation in Streptococcus pneumoniae (strain 70585)

Class: Amino-sugar metabolism

Sub-pathway: D-fructose 6-phosphate from N-acetylneuraminate
Step 3 of 5: N-acetylmannosamine-6-phosphate 2-epimerase, gene nanE (SP70585_1724), UniProt C1C8S3, EC 5.1.3.9
  an N-acyl-D-mannosamine 6-phosphate => an N-acyl-D-glucosamine 6-phosphate [RHEA:23932]
  aldehydo-N-acetyl-D-mannosamine 6-phosphate => N-acetyl-D-glucosamine 6-phosphate [RHEA:25257]
  Function: Epimerase involved in the degradation of sialic acid. Converts N-acetylmannosamine-6-phosphate (ManNAc-6-P) to N-acetylglucosamine-6-phosphate (GlcNAc-6-P).
  Evidence for the pathway: by sequence model
Step 5 of 5: Glucosamine-6-phosphate deaminase, gene nagB (SP70585_1454), UniProt C1C814, EC 3.5.99.6
  alpha-D-glucosamine 6-phosphate + H2O = beta-D-fructose 6-phosphate + NH4(+) [RHEA:12172]
  Function: Catalyzes the reversible isomerization-deamination of glucosamine 6-phosphate (GlcN6P) to form fructose 6-phosphate (Fru6P) and ammonium ion.
  Evidence for the pathway: by sequence model
